5-Methylthio-D-ribose (cpd01981) in ModelSEED biochemistry

formula C6H12O4S, charge 0, mass 180.0; SMILES CSC[C@H]1OC(O)[C@H](O)[C@@H]1O; InChIKey OLVVOVIFTBSBBH-JDJSBBGDSA-N

Synonyms: 5-(methylsulfanyl)-D-ribose; 5-(methylsulfanyl)-alpha-D-ribose; 5-S-methyl-5-thio-D-ribofuranose; 5-methylthioribose; S-methyl-5-thio-D-ribofuranose; S-methyl-5-thio-D-ribose; MTR; S-Methyl-5-thio-D-ribose

KEGG C03089; MetaCyc CPD-560; ChEBI 78440; BiGG 5mtr

Formed in:
- H2O + 5-Methylthioadenosine <=> Adenine + 5-Methylthio-D-ribose (rxn01021, EC 3.2.2.16, 3.2.2.9)
- H+ [outside] + 5-Methylthio-D-ribose [outside] <=> H+ [inside] + 5-Methylthio-D-ribose [inside] (rxn05481)
- 5-Methylthio-D-ribose [inside] <=> 5-Methylthio-D-ribose [outside] (rxn29189)
Consumed in:
- ATP + 5-Methylthio-D-ribose <=> ADP + H+ + methylthioribose-1-phosphate (rxn02894, EC 2.7.1.100)
- ATP + 5-Methylthio-D-ribose <=> ADP + 5-Methylthio-5-deoxy-D-ribose 1-phosphate (rxn30038, EC 2.7.1.100)